MNXR136741: reaction in the MetaNetX namespace

Reaction: felbamate (MNXM5154) = 2-Phenyl-1,3-propanediol monocarbamate (MNXM6074)
Not balanced or not checked.
Compounds:
- felbamate (MNXM5154; chebi:4995), C11H14N2O4, charge 0, SMILES NC(=O)OCC(COC(N)=O)C1=CC=CC=C1
- 2-Phenyl-1,3-propanediol monocarbamate (MNXM6074; chebi:80585), C10H13NO3, charge 0, SMILES NC(=O)OCC(CO)C1=CC=CC=C1

The same reaction in each source database:
- ModelSEED rxn11833: Felbamate = 2-Phenyl-1,3-propanediol monocarbamate
